MRPS6: pathway-derived functional interactions
Reactome functional interaction network. Organism: Homo sapiens.

- MRPS6 acts on [catalysis, same complex, shared input] GADD45GIP1, MRPL1, MRPL10, MRPL11, MRPL12, MRPL13, MRPL14, MRPL15, MRPL16, MRPL17, MRPL18, MRPL19, MRPL2, MRPL20, MRPL21, MRPL22, MRPL23, MRPL24, MRPL27, MRPL28, MRPL3, MRPL30, MRPL32, MRPL33, MRPL34, MRPL35, MRPL36, MRPL37, MRPL38, MRPL39, MRPL4, MRPL40, MRPL41, MRPL42, MRPL43, MRPL44, MRPL45, MRPL46, MRPL47, MRPL48, MRPL49, MRPL50, MRPL51, MRPL52, MRPL53, MRPL54, MRPL55, MRPL57, MRPL58, MRPL9, OXA1L.
- MRPS6 is functionally linked, without direction, to [same complex, shared input] GFM1, GFM2, MRRF, MTIF2, MTIF3, MTRF1L, TUFM.
- MRPS6 is functionally linked, without direction, to [same complex] AURKAIP1, CHCHD1, DAP3, ERAL1, KGD4, MRPS10, MRPS11, MRPS12, MRPS14, MRPS15, MRPS16, MRPS17, MRPS18A, MRPS18B, MRPS18C, MRPS2, MRPS21, MRPS22, MRPS23, MRPS24, MRPS25, MRPS26, MRPS27, MRPS28, MRPS30, MRPS31, MRPS33, MRPS34, MRPS35, MRPS5, MRPS7, MRPS9, PTCD3.